EC 1.2.7.3: 2-oxoglutarate synthase

Other names: 2-ketoglutarate ferredoxin oxidoreductase; 2-oxoglutarate ferredoxin oxidoreductase; alpha-ketoglutarate-ferredoxin oxidoreductase; alpha-ketoglutarate synthase; KGOR
Class: Oxidoreductases (EC 1.-.-.-) > Acting on the aldehyde or oxo group of donors (EC 1.2.-.-) > With an iron-sulfur protein as acceptor (EC 1.2.7.-)
Reaction catalysed:
- 2 oxidized [2Fe-2S]-[ferredoxin] + 2-oxoglutarate + CoA = succinyl-CoA + 2 reduced [2Fe-2S]-[ferredoxin] + CO2 + H(+)
Rhea reactions: 2 oxidized [2Fe-2S]-[ferredoxin] + 2-oxoglutarate + CoA = succinyl-CoA + 2 reduced [2Fe-2S]-[ferredoxin] + CO2 + H(+) (RHEA:17297)
Comments:
- Highly specific for 2-oxoglutarate.
- This enzyme is a member of the 2-oxoacid oxidoreductases, a family of enzymes that oxidatively decarboxylate different 2-oxoacids to form their CoA derivatives, and are differentiated based on their substrate specificity.
- For examples of other members of this family, see EC 1.2.7.1 and EC 1.2.7.7.
- Formerly EC 1.2.7.9.
Cofactors recorded on its proteins: Mg(2+) (1)
Pathways recorded on its proteins:
- Carbohydrate metabolism; tricarboxylic acid cycle (2)

Swiss-Prot proteins (14 in 5 organisms):
- Archaeoglobus fulgidus (strain ATCC 49558 / DSM 4304 / JCM 9628 / NBRC 100126 / VC-16): korA (O29781), korB (O29782), korC (O29779)
- Methanocaldococcus jannaschii (strain ATCC 43067 / DSM 2661 / JAL-1 / JCM 10045 / NBRC 100440) (Methanococcus jannaschii): korA (Q57724), korB (Q57957), korC (Q57956)
- Methanothermobacter marburgensis (strain ATCC BAA-927 / DSM 2133 / JCM 14651 / NBRC 100331 / OCM 82 / Marburg) (Methanobacterium thermoautotrophicum): korA (P80904), korB (P80905), korC (P80906)
- Methanothermobacter thermautotrophicus (strain ATCC 29096 / DSM 1053 / JCM 10044 / NBRC 100330 / Delta H) (Methanobacterium thermoautotrophicum): korA (O27112), korB (O27113), korC (O27114)
- Mycobacterium tuberculosis (strain ATCC 25618 / H37Rv): korA (O53182), korB (O53181)
